MNXR117738: arachidonate Delta17 desaturase

Reaction: a (5Z,8Z,11Z,14Z,17Z)-eicosapentaenoyl-containing glycerolipid (MNXM146698) + 2 an oxidized b-type cytochrome (MNXM726594) + 2 H2O (WATER) = (5Z,8Z,11Z,14Z)-eicosatetraenoyl-containing glycerolipid (MNXM42488) + 2 a reduced b-type cytochrome (MNXM726611) + O2 (MNXM735438)
Not balanced or not checked.
Compounds:
- a (5Z,8Z,11Z,14Z,17Z)-eicosapentaenoyl-containing glycerolipid (MNXM146698; chebi:90083), C20H29O*, charge 0, SMILES [*]C(=O)CCC/C=C\C/C=C\C/C=C\C/C=C\C/C=C\CC
- an oxidized b-type cytochrome (MNXM726594; metacycM:Cytochromes-B-Oxidized), C34H30FeN4O4*, charge -1, SMILES [*][Fe-]123N4C5=CC6=[N+]1C(=CC1=C(C=C)C(C)=C(C=C7C(C)=C(CCC(=O)[O-])C(=[N+]72)C=C4C(CCC(=O)[O-])=C5C)N13)C(C)=C6C=C
- H2O (WATER; mnx:WATER), H2O, charge 0, SMILES [H]O[H]
- (5Z,8Z,11Z,14Z)-eicosatetraenoyl-containing glycerolipid (MNXM42488; chebi:90077), C20H31O*, charge 0, SMILES [*]C(=O)CCC/C=C\C/C=C\C/C=C\C/C=C\CCCCC
- a reduced b-type cytochrome (MNXM726611; metacycM:Cytochromes-B-Reduced), C34H30FeN4O4*, charge -2, SMILES [*][Fe-2]123N4C5=CC6=[N+]1C(=CC1=C(C=C)C(C)=C(C=C7C(C)=C(CCC(=O)[O-])C(=[N+]72)C=C4C(CCC(=O)[O-])=C5C)N13)C(C)=C6C=C
- O2 (MNXM735438; chebi:15379), O2, charge 0, SMILES O=O
EC numbers: 1.14.19.25 (acyl-lipid omega-3 desaturase (cytochrome b5))

The same reaction in each source database:
- MetaCyc RXN-12755 (arachidonate Delta17 desaturase): a [glycerolipid]-arachidonate + dioxygen + 2 a ferrocytochrome b5 + 2 H+ => a [glycerolipid]-(5Z,8Z,11Z,14Z,17Z)-icosapentaenoate + 2 H2O + 2 a ferricytochrome b5
